Nfatc1: innate immunity interactions
Curated in InnateDB. Organism: Mus musculus.

- Nfat5 transcriptionally upregulates Aqp2 (transcriptional regulation; Aqp2 DNA). chromatin immunoprecipitation assay, kidney cell line, PMID 17166937
- Nfatc1 physically associates with Aqp2 promoter (physical association; Aqp2 DNA). chromatin immunoprecipitation assay, kidney cell line, PMID 17166937
- Nfatc1 physically associates with Cr2 promoter (physical association; Cr2 DNA). chromatin immunoprecipitation assay, B cell, spleen, PMID 17513763
- Nfatc1 physically associates with Cr2 promoter (physical association; Fcer2a DNA). chromatin immunoprecipitation assay, B cell, spleen, PMID 17513763
- Nfatc1 physically associates with Foxp3 enhancer (physical association; Foxp3 DNA). chromatin immunoprecipitation assay, T cell, spleen, PMID 22991461
- Nfatc1 physically associates with Gata1 (physical association). anti tag coimmunoprecipitation, epithelial cell, embryonic kidney cell line, PMID 15229217
- Nfatc1 physically associates with Il13 promoter (physical association; Il13 DNA). chromatin immunoprecipitation assay, T-helper 2 cell, spleen, PMID 15229217
- Nfatc1 physically associates with Il2 promoter (physical association; Il2 DNA). chromatin immunoprecipitation assay, B cell, spleen, PMID 17513763
- Nfatc1 transcriptionally up-regulates Igf1 (transcriptional regulation; Igf1 DNA). chromatin immunoprecipitation assay, skeletal muscle myoblast, myoblast cell line, PMID 17303652
- Sp1 physically associates with Nfatc1 (physical association). unspecified method, epithelial cell, embryonic kidney cell line, PMID 11493684